# Asfivirus DNA-directed RNA polymerase RPB2
KEGG ortholog K26373
Symbol: EP1242L
EC: 2.7.7.6

## Functional classification
* KEGG Orthology (KO) > Brite Hierarchies > Viral protein families > Viral proteins
* Enzymes > 2. Transferases > 2.7  Transferring phosphorus-containing groups > 2.7.7  Nucleotidyltransferases > 2.7.7.6  DNA-directed RNA polymerase
* Viral proteins > dsDNA viruses > Asfivirus
* RNA polymerases [br01611.html] > RNA polymerases in prokaryotes and eukaryotes

## Cross-references
* GO: 0003899

## References
* Yanez RJ et al. African swine fever virus encodes two genes which share significant homology with the two largest subunits of DNA-dependent RNA polymerases. Nucleic Acids Res 21:2423-7 (1993) PMID:8506138
